YOL079W (SGD:S000005439)
GO-CAM causal activity model. Organism: Saccharomyces cerevisiae S288C.

Annotated activities:
- YOL079W has no recorded molecular function [no data found: GO_REF:0000015]
- YOL079W has no recorded biological process [no data found: GO_REF:0000015]
Other statements:
- YOL079W (located in membrane) [match to sequence model: PMID 12524434]